SOBP (Homo sapiens): relations recorded in Comparative Toxicogenomics Database
This database curates links between chemicals and genes. Its gene-to-gene pairs are inferred by rule, often only because both genes are linked to the same chemical, so the cited papers may not show a direct effect.

SOBP has its expression controlled by EGF [PMID 24758408]; INS [PMID 28628672]; NOG [PMID 27188386]; TGFB1 [PMID 30165855].
SOBP is affected by (+)-catechin [PMID 24763279]; 17beta-estradiol [PMID 24758408, 30165855, 31614463]; 3-isobutyl-1-methyl-7H-xanthine [PMID 28628672]; Copper [PMID 20971185]; FR900359 [PMID 37730182]; Resveratrol [PMID 23557933]; S-(1,2-dichlorovinyl)-L-cysteine [PMID 35811015]; Selenium [PMID 19244175]; Vincristine [PMID 23649840]; Vitamin E [PMID 19244175]; aflatoxin B1 [PMID 22100608, 27153756]; all-trans-retinoic acid [PMID 33167477]; benzo[a]pyrene [PMID 30157460]; benzo[e]pyrene [PMID 30157460]; bis(2-ethylhexyl) phthalate [PMID 31163220]; bisphenol A [PMID 25047013, 30816183, 34947998]; bisphenol F [PMID 28628672]; butanal [PMID 26079696]; caffeine [PMID 35688186]; cisplatin [PMID 27392435]; copper(II) sulfate [PMID 19549813]; cyclosporin A [PMID 25562108, 27989131]; dexamethasone [PMID 28628672]; dorsomorphin [PMID 27188386]; doxorubicin [PMID 29803840].
SOBP is affected by indometacin [PMID 28628672]; lead(0) [PMID 19921347]; levonorgestrel [PMID 19074003]; mercury dibromide [PMID 26272509, 27188386]; methapyrilene [PMID 30157460]; methylarsonous acid [PMID 23487506]; methylmercury chloride [PMID 23179753, 27188386, 28001369]; nickel atom [PMID 25583101]; p-chloromercuribenzoic acid [PMID 26272509, 27188386]; perfluorononanoic acid [PMID 32588087]; phenylmercury acetate [PMID 26272509, 27188386]; quercetin [PMID 21632981]; sunitinib [PMID 31533062]; tert-butyl hydroperoxide [PMID 15336504]; testosterone undecanoate [PMID 19074003]; trichostatin A [PMID 24935251, 27188386]; triclosan [PMID 30510588]; urethane [PMID 28818685]; valproic acid [PMID 19101580, 24935251, 28001369, 29154799].